Pathway figure: Pathway of injury mediated by innate immune receptors
Paper: The Innate Immune System and Transplantation. Conrad A. Farrar, et al. Cold Spring Harb Perspect Med. 2013 Oct;3(10):a015479. PMC3784815, Figure 1

Caption: Pathway of injury mediated by innate immune receptors. Toll-like receptors (TLR) are pattern-recognition receptors (PRR) that sense damage-associated molecular patterns (DAMPS). Complement receptors (CR) are PRR that sense complement effector molecules (e.g., C3a, C5a, C3b, iC3b, C3d) generated by DAMP-mediated activation of complement. Stress-induced signaling through PRRs on resident tissue cells and infiltrating leukocytes mediate tissue injury, and on antigen-presenting cells and T cells promote the donor-specific immune response. Effector responses against donor antigen are also PRR-signal dependent. Cross talk between CR and TLR may alter the cellular response in a complex biological system.
